Reaction: GDP-L-fucose + Gal-beta1->3GlcNAc-beta1->3Gal-beta1->4Glc <-> GDP + Gal-beta1->3(Fuc-alpha1->2)GlcNAc-beta1->3Gal-beta1->4Glc (SABIO-RK)

Sus scrofa: galactoside 2-alpha-L-fucosyltransferase (EC 2.4.1.69), FUT2 (Q10982). Source: Enzymatic properties of the beta-galactoside alpha 1 leads to 2 fucosyltransferase from porcine submaxillary gland (PMID 7372640).
  - Gal-beta1->3GlcNAc-beta1->3Gal-beta1->4Glc + GDP-L-fucose => Gal-beta1->3(Fuc-alpha1->2)GlcNAc-beta1->3Gal-beta1->4Glc + GDP; tissue submaxillary gland; cofactor Mn2+; rate law Rapid equilibrium random; pH 6, 37 °C; concentration(GDP-L-fucose) 1e-05 M, concentration(Mn2+) 0.02 M, Km(Gal-beta1->3GlcNAc-beta1->3Gal-beta1->4Glc) 0.00017 M